MNXR167222: reaction in the MetaNetX namespace

Reaction: (8Z,11Z,14Z,17Z)-eicosatetraenoyl-CoA (MNXM1104574) + AH2 (MNXM1105763) + O2 (MNXM735438) = (5Z,8Z,11Z,14Z,17Z)-eicosapentaenoyl-CoA (MNXM1105681) + A (MNXM35) + 2 H2O (WATER)
Not balanced or not checked.
Compounds:
- (8Z,11Z,14Z,17Z)-eicosatetraenoyl-CoA (MNXM1104574; chebi:74265), C41H62N7O17P3S, charge -4, SMILES CC/C=C\C/C=C\C/C=C\C/C=C\CCCCCCC(=O)SCCNC(=O)CCNC(=O)[C@H](O)C(C)(C)COP(=O)([O-])OP(=O)([O-])OC[C@H]1O[C@@H](N2C=NC3=C2N=CN=C3N)[C@H](O)[C@@H]1OP(=O)([O-])[O-]
- AH2 (MNXM1105763; chebi:17499), H4*, charge 0, SMILES [H][*]([H])([H])[H]
- O2 (MNXM735438; chebi:15379), O2, charge 0, SMILES O=O
- (5Z,8Z,11Z,14Z,17Z)-eicosapentaenoyl-CoA (MNXM1105681; chebi:73862), C41H60N7O17P3S, charge -4, SMILES CC/C=C\C/C=C\C/C=C\C/C=C\C/C=C\CCCC(=O)SCCNC(=O)CCNC(=O)[C@H](O)C(C)(C)COP(=O)([O-])OP(=O)([O-])OC[C@H]1O[C@@H](N2C=NC3=C2N=CN=C3N)[C@H](O)[C@@H]1OP(=O)([O-])[O-]
- A (MNXM35; chebi:13193), H4*, charge 0, SMILES [H][*]([H])([H])[H]
- H2O (WATER; mnx:WATER), H2O, charge 0, SMILES [H]O[H]

The same reaction in each source database:
- Rhea 36887: (8Z,11Z,14Z,17Z)-eicosatetraenoyl-CoA + AH2 + O2 = (5Z,8Z,11Z,14Z,17Z)-eicosapentaenoyl-CoA + A + 2 H2O
